MNXR131977: deoxyguanosine kinase

Reaction: 9-beta-D-arabinofuranosylguanine (MNXM1100678) + ATP (MNXM3) = 9-beta-D-Arabinofuranosylguanosine 5'-monophosphate (MNXM166717) + ADP (MNXM40333)
Not balanced or not checked.
Compounds:
- 9-beta-D-arabinofuranosylguanine (MNXM1100678; chebi:73141), C10H13N5O5, charge 0, SMILES NC1=NC2=C(N=CN2[C@@H]2O[C@H](CO)[C@@H](O)[C@@H]2O)C(=O)N1
- ATP (MNXM3; chebi:30616), C10H12N5O13P3, charge -4, SMILES NC1=NC=NC2=C1N=CN2[C@@H]1O[C@H](COP(=O)([O-])OP(=O)([O-])OP(=O)([O-])[O-])[C@@H](O)[C@H]1O
- 9-beta-D-Arabinofuranosylguanosine 5'-monophosphate (MNXM166717; sabiorkM:28745)
- ADP (MNXM40333; chebi:456216), C10H12N5O10P2, charge -3, SMILES NC1=NC=NC2=C1N=CN2[C@@H]1O[C@H](COP(=O)([O-])OP(=O)([O-])[O-])[C@@H](O)[C@H]1O
EC numbers: 2.7.1.113 (deoxyguanosine kinase)

The same reaction in each source database:
- SABIO-RK 13360: ATP + Guanine arabinoside = ADP + 9-beta-D-Arabinofuranosylguanosine 5'-monophosphate
